RAP2A (Homo sapiens): relations recorded in Comparative Toxicogenomics Database
Pathway Commons computed the links between genes from records about chemicals. Many just mean that two genes share a chemical or a treatment in the cited papers.

RAP2A controls expression of KLK3.
RAP2A is affected by 2,3,7,8-tetrachlorodibenzodioxine [PMID 19901195, 29704546, 34747641]; CGP 52608 [PMID 28238834]; FR900359 [PMID 37730182]; N(alpha)-methyl-L-tryptophan [PMID 31054353]; Resveratrol [PMID 18089832]; all-trans-retinoic acid [PMID 16140955, 33167477]; androgen [PMID 17918750]; benzo[a]pyrene [PMID 27901495]; benzo[a]pyrene diol epoxide I [PMID 20018196]; butan-1-ol [PMID 29432896]; cadmium atom [PMID 35301059]; carbamazepine [PMID 25979313]; cisplatin [PMID 27594783]; cobalt dichloride [PMID 19320972]; cyclosporin A [PMID 25562108, 27989131]; diazinon [PMID 22964155]; doxorubicin [PMID 29803840]; endosulfan [PMID 28108160]; methotrexate [PMID 24449571]; mevalonolactone [PMID 8424780]; nitric oxide [PMID 16963453]; oxybenzone [PMID 36581016]; paracetamol [PMID 29067470]; selenomethionine [PMID 17222674]; temozolomide [PMID 31758290].
RAP2A is affected by tert-butyl hydroperoxide [PMID 15336504]; testosterone enanthate [PMID 17440010]; urethane [PMID 28818685]; valproic acid [PMID 15901671, 22083351].
RAP2A is in a complex with RORA.